MNXR112257: R08758

Reaction: (25R)-5beta-cholestane-3alpha,7alpha,26-triol (MNXM1103845) = (25R)-3alpha,7alpha-dihydroxy-5beta-cholestan-26-al (MNXM1174)
Not balanced or not checked.
Compounds:
- (25R)-5beta-cholestane-3alpha,7alpha,26-triol (MNXM1103845; metacycM:CPD-10586), C27H48O3, charge 0, SMILES C[C@@H](CO)CCC[C@@H](C)[C@H]1CC[C@H]2[C@@H]3[C@H](O)C[C@@H]4C[C@H](O)CC[C@]4(C)[C@H]3CC[C@]12C
- (25R)-3alpha,7alpha-dihydroxy-5beta-cholestan-26-al (MNXM1174; metacycM:CPD-10587), C27H46O3, charge 0, SMILES C[C@H](CCC[C@@H](C)C=O)[C@H]1CC[C@H]2[C@@H]3[C@H](O)C[C@@H]4C[C@H](O)CC[C@]4(C)[C@H]3CC[C@]12C
EC numbers: 1.14.13.15 (Transferred entry: 1.14.15.15); 1.14.15.15 (cholestanetriol 26-monooxygenase)

The same reaction in each source database:
- KEGG R08758: 3alpha,7alpha,26-Trihydroxy-5beta-cholestane <=> 3alpha,7alpha-Dihydroxy-5beta-cholestan-26-al
- ModelSEED rxn15777 (R08758): 5beta-Cholestane-3alpha,7alpha,26-triol = 2 H+ + 3alpha,7alpha-Dihydroxy-5beta-cholestan-26-al
